Organism: Escherichia coli str. K-12 substr. MG1655
Source: Abasy Atlas
Method: natural decomposition of the regulatory network into locally independent modules

Genes:
- alaC: glutamate-pyruvate aminotransferase
- b4577
- setA: sugar / lactose efflux transporter SetA
- sgrR: SgrR DNA-binding transcriptional dual regulator
- sgrT: SgrT, regulator of PtsG activity
- sroA: SroA
- thiB
- thiP: thiamin ABC transporter - membrane subunit
- thiQ: thiamin ABC transporter - ATP binding subunit

Regulatory module: Module M44: alanine biosynthetic process
Enriched processes: alanine biosynthetic process (GO:0006523, q = 4.8e-02); glucose transport (GO:0015758, q = 3.8e-02); lactose transport (GO:0015767, q = 3.8e-02); thiamine transport (GO:0015888, q = 1.0e-06); L-alanine biosynthetic process from pyruvate (GO:0019272, q = 3.8e-02); D-alanine biosynthetic process (GO:0030632, q = 4.8e-02)
